ELP3 (elongation protein 3 homolog (S. cerevisiae))
Signalling relations curated in SPIKE. Organism: Homo sapiens.

Member of: POL II holo-elongation (complex)
Downstream: ELP3 regulates (effect not stated) H3 by acetylation, acting on H3C7 [Allis 2007, PMID 18022353]
Interacts with: NFKBIA (Y2H) [PMID 17145710]